Pathway figure: Schematic diagram of Genipin-mediated apoptosis mechanism
Paper: Genipin induces mitochondrial dysfunction and apoptosis via downregulation of Stat3/mcl-1 pathway in gastric cancer. Min Jee Jo, et al. BMC Cancer. 2019;19:739. PMC6661087, F5
Text mining of the figure suggests these Homo sapiens genes: JAK2, STAT3, MCL1
